Compound: Corydaline
KEGG compound C15530
Also called: (+)-Corydaline

[Properties]
  Formula: C22H27NO4
  Exact mass: 369.1940
  Mol weight: 369.45

[Reactions]
  S-Adenosyl-L-methionine + Palmatine + 2 NADPH <=> S-Adenosyl-L-homocysteine + Corydaline + 2 NADP+ (R07241, EC 2.1.1.147)

[Pathways]
  Isoquinoline alkaloid biosynthesis (map00950)
  Biosynthesis of secondary metabolites (map01110)

[Classification]
  Phytochemical compounds > Alkaloids > Alkaloids derived from tyrosine > Isoquinoline alkaloids

[Cross-references]
  CAS: 518-69-4
  PubChem: 17396522
  ChEBI: 14027
  KNApSAcK: C00026115
  J-GLOBAL: J34.125H
